# Topiramate (JAN/USP/INN)
KEGG drug D00537
Also called: Topamax (TN); Trokendi xr (TN)

## Properties
* Formula: C12H21NO8S
* Exact mass: 339.0988
* Mol weight: 339.36

## Efficacy
* Anticonvulsant, Antiepileptic, Antimigraine, AMPA receptor antagonist

## Diseases
* Lennox-Gastaut syndrome

## Targets
* GRIA
* GRIK
* CACNA1-L
* SCN1A
* SCN2A
* SCN3A
* SCN4A
* SCN5A
* SCN8A
* SCN9A
* SCN10A
* SCN11A
* GABR
* CA2
* CA4

## Pathways of the targets
* Calcium signaling pathway (hsa04020)
* Neuroactive ligand-receptor interaction (hsa04080)
* Glutamatergic synapse (hsa04724)
* GABAergic synapse (hsa04727)

## Metabolism
* Enzyme: CYP3A4

## Class
* Cardiovascular agent
* DG01575  Calcium channel blocker
* DG01496  Calcium channel L type blocker
* Neuropsychiatric agent
* DG03199  Antiepileptic agent
* DG01569  AMPA receptor antagonist
* Metabolizing enzyme substrate
* DG01633  CYP3A/CYP3A4 substrate
* DG02913  CYP3A4 substrate

## Products
* TOPIRAMATE (A-S Medication Solutions), TOPIRAMATE (A-S Medication Solutions), TOPIRAMATE (A-S Medication Solutions), TOPIRAMATE (A-S Medication Solutions), TOPIRAMATE (A-S Medication Solutions), TOPIRAMATE (A-S Medication Solutions), TOPIRAMATE (A-S Medication Solutions), TOPIRAMATE (A-S Medication Solutions), TOPIRAMATE (A-S Medication Solutions), TOPIRAMATE (A-S Medication Solutions), TOPIRAMATE (A-S Medication Solutions), TOPIRAMATE (Advagen Pharma), TOPIRAMATE (Advanced Rx Pharmacy of Tennessee), TOPIRAMATE (Advanced Rx Pharmacy of Tennessee), TOPIRAMATE (Advanced Rx Pharmacy of Tennessee), TOPIRAMATE (Advanced Rx Pharmacy of Tennessee), TOPIRAMATE (Advanced Rx Pharmacy of Tennessee), TOPIRAMATE (Advanced Rx Pharmacy of Tennessee), TOPIRAMATE (Advanced Rx of Tennessee), TOPIRAMATE (Advanced Rx of Tennessee), TOPIRAMATE (Advanced Rx of Tennessee), TOPIRAMATE (Advanced Rx of Tennessee), TOPIRAMATE (Ajanta Pharma USA), TOPIRAMATE (Ajanta Pharma USA), TOPIRAMATE (American Health Packaging), TOPIRAMATE (Aphena Pharma Solutions - Tennessee), TOPIRAMATE (Ascend Laboratories), TOPIRAMATE (Ascend Laboratories), TOPIRAMATE (Ascend Laboratories), TOPIRAMATE (Ascend Laboratories), TOPIRAMATE (Asclemed USA), TOPIRAMATE (Aurobindo Pharma Limited), TOPIRAMATE (Aurobindo Pharma Limited), TOPIRAMATE (AvKARE), TOPIRAMATE (AvPAK), TOPIRAMATE (Bryant Ranch Prepack), TOPIRAMATE (Bryant Ranch Prepack), TOPIRAMATE (Bryant Ranch Prepack), TOPIRAMATE (Bryant Ranch Prepack), TOPIRAMATE (Bryant Ranch Prepack), TOPIRAMATE (Bryant Ranch Prepack), TOPIRAMATE (Bryant Ranch Prepack), TOPIRAMATE (Bryant Ranch Prepack), TOPIRAMATE (Bryant Ranch Prepack), TOPIRAMATE (Bryant Ranch Prepack), TOPIRAMATE (Bryant Ranch Prepack), TOPIRAMATE (Bryant Ranch Prepack), TOPIRAMATE (Bryant Ranch Prepack), TOPIRAMATE (Bryant Ranch Prepack), TOPIRAMATE (Bryant Ranch Prepack), TOPIRAMATE (Bryant Ranch Prepack), TOPIRAMATE (Bryant Ranch Prepack), TOPIRAMATE (C), TOPIRAMATE (Camber Pharmaceuticals), TOPIRAMATE (Camber Pharmaceuticals), TOPIRAMATE (Cardinal Health 107), TOPIRAMATE (Cipla USA), TOPIRAMATE (Cipla USA), TOPIRAMATE (Coupler LLC), TOPIRAMATE (Coupler LLC), TOPIRAMATE (Coupler LLC), TOPIRAMATE (Coupler LLC), TOPIRAMATE (Coupler LLC), TOPIRAMATE (Coupler LLC), TOPIRAMATE (Cranbury Pharmaceuticals), TOPIRAMATE (Dr. Reddy's Laboratories), TOPIRAMATE (EXELAN PHARMACEUTICALS), TOPIRAMATE (Glenmark Pharmaceuticals), TOPIRAMATE (Glenmark Pharmaceuticals), TOPIRAMATE (Glenmark Pharmaceuticals), TOPIRAMATE (Kesin Pharma), TOPIRAMATE (Lupin Pharmaceuticals), TOPIRAMATE (Major Pharmaceuticals), TOPIRAMATE (NCS HealthCare of KY), TOPIRAMATE (NorthStar RxLLC), TOPIRAMATE (Northwind Health Company), TOPIRAMATE (Northwind Health Company), TOPIRAMATE (Northwind Health Company), TOPIRAMATE (Northwind Health Company), TOPIRAMATE (Northwind Health Company), TOPIRAMATE (NuCare Pharmaceuticals), TOPIRAMATE (NuCare Pharmaceuticals), TOPIRAMATE (NuCare Pharmaceuticals), TOPIRAMATE (NuCare Pharmaceuticals), TOPIRAMATE (NuCare Pharmaceuticals), TOPIRAMATE (NuCare Pharmaceuticals), TOPIRAMATE (PD-Rx Pharmaceuticals), TOPIRAMATE (PD-Rx Pharmaceuticals), TOPIRAMATE (PD-Rx Pharmaceuticals), TOPIRAMATE (PD-Rx Pharmaceuticals), TOPIRAMATE (PD-Rx Pharmaceuticals), TOPIRAMATE (PD-Rx Pharmaceuticals), TOPIRAMATE (PD-Rx Pharmaceuticals), TOPIRAMATE (PD-Rx Pharmaceuticals), TOPIRAMATE (Par Health USA), TOPIRAMATE (Par Health USA), TOPIRAMATE (Preferred Pharmaceuticals), TOPIRAMATE (Preferred Pharmaceuticals), TOPIRAMATE (Preferred Pharmaceuticals), TOPIRAMATE (Preferred Pharmaceuticals), TOPIRAMATE (Preferred Pharmaceuticals), TOPIRAMATE (Preferred Pharmaceuticals), TOPIRAMATE (Preferred Pharmaceuticals), TOPIRAMATE (Preferred Pharmaceuticals), TOPIRAMATE (Proficient Rx LP), TOPIRAMATE (Proficient Rx LP), TOPIRAMATE (Proficient Rx LP), TOPIRAMATE (Proficient Rx LP), TOPIRAMATE (Proficient Rx LP), TOPIRAMATE (Proficient Rx LP), TOPIRAMATE (Proficient Rx LP), TOPIRAMATE (Proficient Rx LP), TOPIRAMATE (Proficient Rx LP), TOPIRAMATE (Proficient Rx LP), TOPIRAMATE (Proficient Rx LP), TOPIRAMATE (Proficient Rx LP), TOPIRAMATE (Proficient Rx LP), TOPIRAMATE (Proficient Rx LP), TOPIRAMATE (Proficient Rx LP), TOPIRAMATE (Quallent Pharmaceuticals Health LLC), TOPIRAMATE (REMEDYREPACK), TOPIRAMATE (REMEDYREPACK), TOPIRAMATE (REMEDYREPACK), TOPIRAMATE (REMEDYREPACK), TOPIRAMATE (REMEDYREPACK), TOPIRAMATE (REMEDYREPACK), TOPIRAMATE (REMEDYREPACK), TOPIRAMATE (REMEDYREPACK), TOPIRAMATE (REMEDYREPACK), TOPIRAMATE (REMEDYREPACK), TOPIRAMATE (REMEDYREPACK), TOPIRAMATE (REMEDYREPACK), TOPIRAMATE (REMEDYREPACK), TOPIRAMATE (REMEDYREPACK), TOPIRAMATE (REMEDYREPACK), TOPIRAMATE (REMEDYREPACK), TOPIRAMATE (St. Mary's Medical Park Pharmacy), TOPIRAMATE (St. Mary's Medical Park Pharmacy), TOPIRAMATE (St. Mary's Medical Park Pharmacy), TOPIRAMATE (St. Mary's Medical Park Pharmacy), TOPIRAMATE (Sun Pharmaceutical Industries), TOPIRAMATE (Teva Pharmaceuticals), TOPIRAMATE (Unichem Pharmaceuticals (USA)), TOPIRAMATE (Unit Dose Solutions), TOPIRAMATE (Upsher-Smith Laboratories), TOPIRAMATE (Upsher-Smith Laboratories), TOPIRAMATE (Vitruvias Therapeutics), TOPIRAMATE (XLCare Pharmaceuticals), TOPIRAMATE (Zydus Lifesciences Limited), TOPIRAMATE (Zydus Lifesciences Limited), TOPIRAMATE (Zydus Lifesciences Limited), TOPIRAMATE (Zydus Lifesciences Limited), TOPIRAMATE (Zydus Pharmaceuticals USA), TOPIRAMATE (Zydus Pharmaceuticals USA), TOPIRAMATE (Zydus Pharmaceuticals USA), TOPIRAMATE (Zydus Pharmaceuticals USA)

## Classification
* Anatomical Therapeutic Chemical (ATC) classification > N NERVOUS SYSTEM > N03 ANTIEPILEPTICS > N03A ANTIEPILEPTICS > N03AX Other antiepileptics > N03AX11 Topiramate
* USP drug classification > Anticonvulsants > Anticonvulsants, Other > Topiramate
* USP drug classification > Antimigraine Agents > Antimigraine Agents, Other > Topiramate
* Therapeutic category of drugs in Japan > 1  Agents affecting nervous system and sensory organs > 11  Agents affecting central nervous system > 113  Antiepileptics > 1139  Others
* Drug groups > Cardiovascular agent > DG01575  Calcium channel blocker > DG01496  Calcium channel L type blocker
* Drug groups > Neuropsychiatric agent > DG03199  Antiepileptic agent > DG01569  AMPA receptor antagonist
* Drug groups > Metabolizing enzyme substrate > DG01633  CYP3A/CYP3A4 substrate > DG02913  CYP3A4 substrate
* Target-based classification of drugs > Ion channels > Ligand-gated ion channels > GABA (ionotropic) > GABR
* Target-based classification of drugs > Ion channels > Ligand-gated ion channels > Glutamate (ionotropic), non-NMDA > GRIA
* Target-based classification of drugs > Ion channels > Ligand-gated ion channels > Glutamate (ionotropic), non-NMDA > GRIK
* Target-based classification of drugs > Ion channels > Voltage-gated ion channels > Sodium channels > SCN1A
* Target-based classification of drugs > Ion channels > Voltage-gated ion channels > Sodium channels > SCN2A
* Target-based classification of drugs > Ion channels > Voltage-gated ion channels > Sodium channels > SCN3A
* Target-based classification of drugs > Ion channels > Voltage-gated ion channels > Sodium channels > SCN4A
* Target-based classification of drugs > Ion channels > Voltage-gated ion channels > Sodium channels > SCN5A
* Target-based classification of drugs > Ion channels > Voltage-gated ion channels > Sodium channels > SCN8A
* Target-based classification of drugs > Ion channels > Voltage-gated ion channels > Sodium channels > SCN9A
* Target-based classification of drugs > Ion channels > Voltage-gated ion channels > Sodium channels > SCN10A
* Target-based classification of drugs > Ion channels > Voltage-gated ion channels > Sodium channels > SCN11A
* Target-based classification of drugs > Ion channels > Voltage-gated ion channels > Calcium channels > CACNA1-L
* Target-based classification of drugs > Enzymes > Lyases (EC4) > Aldehyde-lyases > CA2
* Target-based classification of drugs > Enzymes > Lyases (EC4) > Aldehyde-lyases > CA4
* New drug approvals in Japan [br08318.html] > Drugs with new active ingredients
* Drug metabolizing enzymes and transporters [br08309.html] > Drug metabolizing enzymes

## Comment
* Same as: C07502
* Therapeutic category: 1139
* ATC code: N03AX11
* Product: D00537<JP/US>
* Product (mixture): D11710<US>

## Cross-references
* CAS: 97240-79-4
* PubChem: 7847603
* ChEBI: 63631
* PDB-CCD: TOR[PDBj]
* LigandBox: D00537
* J-GLOBAL: J345.989F
